Mtbp (MGI:MGI:2146005)
GO-CAM causal activity model. Organism: Mus musculus.

Annotated activities:
- Mtbp acts causally upstream of or within negative regulation of mitotic nuclear division [PMID 21274008]
- Mtbp acts causally upstream of or within negative regulation of cell population proliferation [PMID 10906133]
- Mtbp acts causally upstream of or within protein localization to kinetochore [GO_REF:0000008]
- Mtbp acts causally upstream of or within mitotic spindle checkpoint signaling [GO_REF:0000008]
- Mtbp acts causally upstream of or within traversing start control point of mitotic cell cycle [PMID 10906133]
- Mtbp has protein binding; input Mdm2 [PMID 10906133]
Other statements:
- Mtbp (located in chromatin) [GO_REF:0000008]
- Mtbp (located in kinetochore) [PMID 21274008]